LAMTOR5 (late endosomal/lysosomal adaptor, MAPK and MTOR activator 5)
Homo sapiens, PhosphoSitePlus regulatory sites

Protein type: Apoptosis; DNA replication
UniProt: O43504

Modified sites with a known effect (1):
- S26 phosphorylation: VGVLCTDsQGLNLGC | domain LAMTOR5 | function: molecular association, regulation; intracellular localization; phosphorylation | process: carcinogenesis, induced; transcription, induced | protein binding: Fos (induced) | note: phosphorylation of c-Fos | PMID 23667255
